Pathway figure: Transition from canonical replication to BIR is responsible for ALT
Paper: Mechanisms and genomic implications of break-induced replication. Adel Atari, et al. Nat Struct Mol Biol. 2025 Oct;32(10). PMC12910628, F1
Automatic matches of the figure's words to Homo sapiens gene names (unchecked): PCNA, POLE, PIF1, RAD52, SRS2, RAD51, DNA2, FANCM

Caption: a, Schematic of DNA replication during S phase and of BIR. When a replication fork encounters an unresolvable barrier, the replication machinery can collapse and generate a seDSB. At the seDSB, the capture by a single-strand 3′ overhang of a homologous template initiates BIR, which proceeds through unidirectional, conservative DNA synthesis. Unlike canonical, S-phase replication, lagging-strand synthesis during BIR is delayed, resulting in the accumulation of extended ssDNA on the leading strand, which is an inherently mutation-prone intermediate. The extension of BIR is limited by the presence of converging replication forks. b, Diagram of ALT mechanisms in yeast. In yeast, ALT occurs through two pathways. Type I ALT uses BIR, in which a Rad51-coated 3′ end invades donor DNA and generates a tandem of the sub-telomeric Y′ element and telomere repeats (marked as (TG)n). Type II ALT is a Rad51-independent BIR, in which the 3′ overhang of the TG repeats anneals with the template DNA. The Y′ element is not amplified in this pathway. A recent model also indicates that a type I survivor product can be further elongated by Rad52 and Rad59 to form the hybrid ALT outcome containing both tandem Y′ elements and a long TG repeat sequence158. c, In human cells, ALT is mediated by the helicase BLM, a component of the BTR complex, which unwinds Okazaki fragments to create a 5′ flap to promote the DNA-damage response that mediates ALT. The endonuclease DNA2 cleaves long 5′ flaps generated by BLM on unligated Okazaki fragments. The translocase FANCM is recruited to BLM-dependent telomere substrates and prevents excessive recombination. Hyperactive ALT occurs in response to FANCM loss, leading to the accumulation of unresolved telomeric recombination intermediates and cell death specifically in ALT-positive cancer cells. PIF1, ATP-dependent DNA helicase PIF1
